Midbody ring
Organism: Homo sapiens
Source: HPA subcellular, additional location

Members (5):
1. AGAP2, C9orf72, LMO4, RNF41, USP3